MNXR130946: alkylglycerone-phosphate synthase

Reaction: 1-hexadecanoylglycerone 3-phosphate + hexadecan-1-ol = hexadecanoate + 1-O-Hexadecyl glycerone phosphate
Not balanced or not checked.
Compounds:
- 1-hexadecanoylglycerone 3-phosphate (MNXM1061; chebi:58303), C19H35O7P, charge -2, SMILES CCCCCCCCCCCCCCCC(=O)OCC(=O)COP(=O)([O-])[O-]
- hexadecan-1-ol (MNXM1370881; chebi:16125), C16H34O, charge 0, SMILES CCCCCCCCCCCCCCCCO
- hexadecanoate (MNXM108; chebi:7896), C16H31O2, charge -1, SMILES CCCCCCCCCCCCCCCC(=O)[O-]
- 1-O-Hexadecyl glycerone phosphate (MNXM162885; sabiorkM:24791)
EC numbers: 2.5.1.26 (alkylglycerone-phosphate synthase)

The same reaction in each source database:
- SABIO-RK 11953: 1-Hexadecanol + Palmitoylglycerone phosphate = Palmitate + 1-O-Hexadecyl glycerone phosphate
